SLC35A2 (Homo sapiens): relations recorded in Recon X
These relations were computed from reaction records, so a cited paper may support only one of the underlying steps.

SLC35A2 catalyses a step that follows the step catalysed by CMPK1 [PMID 8889805, 9010752, 9399569, 9562625, 10462544, 11784306 and 1 more]; DPAGT1 [PMID 8889805, 9010752, 9399569, 9562625, 11784306]; ENPP1 [PMID 8889805, 9010752, 9399569, 9562625, 11784306]; ENPP2 [PMID 8889805, 9010752, 9399569, 9562625, 11784306]; ENTPD4 [PMID 8889805, 9010752, 9399569, 9556635, 9562625, 10393803 and 2 more]; GALE [PMID 8889805, 9010752, 9399569, 9562625, 11117433, 11784306]; SLC35A3 [PMID 1730575, 3093474, 8889805, 9010752, 9399569, 9562625 and 5 more]; SLC35B4 [PMID 1730575, 3093474, 8889805, 9010752, 9399569, 9562625 and 5 more]; SLC35D1 [PMID 8889805, 9010752, 9399569, 9562625, 11322953, 11784306]; SLC35D2 [PMID 1730575, 3093474, 8889805, 9010752, 9399569, 9562625 and 5 more]; UCK1 [PMID 8812458, 8889805, 9010752, 9399569, 9562625, 11306702 and 2 more]; UCK2 [PMID 8812458, 8889805, 9010752, 9399569, 9562625, 11306702 and 2 more].
SLC35A2 catalyses a step that precedes the step catalysed by A4GALT [PMID 8889805, 9010752, 9399569, 9562625, 10747952, 10748143 and 1 more]; ABO [PMID 2121736, 8889805, 9010752, 9399569, 9562625, 11421346 and 2 more]; B3GALNT1 [PMID 8889805, 9010752, 9399569, 9562625, 11784306]; B3GALT6 [PMID 8889805, 9010752, 9399569, 9562625, 11551958, 11784306 and 1 more]; B3GNT3 [PMID 8889805, 9010752, 9399569, 9562625, 10072769, 11784306]; B4GALT1 [PMID 1903938, 3094506, 3144273, 8889805, 9010752, 9399569 and 8 more]; B4GALT5 [PMID 1903938, 3094506, 3144273, 8889805, 9010752, 9399569 and 7 more]; B4GALT6 [PMID 7930586, 8889805, 9010752, 9399569, 9562625, 11172001 and 1 more]; B4GALT7 [PMID 1073568, 8889805, 9010752, 9399569, 9562625, 10438455 and 2 more]; C1GALT1 [PMID 8889805, 9010752, 9399569, 9562625, 11677243, 11784306]; CMPK1 [PMID 8889805, 9010752, 9399569, 9562625, 10462544, 11784306 and 1 more]; CSGALNACT1 [PMID 8889805, 9010752, 9399569, 9562625, 11784306, 11788602 and 3 more]; CSGALNACT2 [PMID 8889805, 9010752, 9399569, 9562625, 11784306, 11788602 and 3 more]; GALE [PMID 8889805, 9010752, 9399569, 9562625, 11117433, 11784306]; GALNT1 [PMID 8889805, 9010752, 9399569, 9562625, 9765313, 10767557 and 5 more]; GALNT11 [PMID 8889805, 9010752, 9399569, 9562625, 9765313, 10767557 and 5 more]; GALNT12 [PMID 8889805, 9010752, 9399569, 9562625, 9765313, 10767557 and 5 more]; GALNT13 [PMID 8889805, 9010752, 9399569, 9562625, 9765313, 10767557 and 5 more]; GALNT14 [PMID 8889805, 9010752, 9399569, 9562625, 9765313, 10767557 and 5 more]; GALNT15 [PMID 8889805, 9010752, 9399569, 9562625, 9765313, 10767557 and 5 more]; GALNT2 [PMID 8889805, 9010752, 9399569, 9562625, 9765313, 10767557 and 5 more]; GALNT3 [PMID 8889805, 9010752, 9399569, 9562625, 9765313, 10767557 and 5 more]; GALNT4 [PMID 8889805, 9010752, 9399569, 9562625, 9765313, 10767557 and 5 more]; GALNT5 [PMID 8889805, 9010752, 9399569, 9562625, 9765313, 10767557 and 5 more]; GALNT6 [PMID 8889805, 9010752, 9399569, 9562625, 9765313, 10767557 and 5 more].
SLC35A2 catalyses a step that precedes the step catalysed by GALNT7 [PMID 8889805, 9010752, 9399569, 9562625, 9765313, 10767557 and 5 more]; GALNT8 [PMID 8889805, 9010752, 9399569, 9562625, 9765313, 10767557 and 5 more]; GALNT9 [PMID 8889805, 9010752, 9399569, 9562625, 9765313, 10767557 and 5 more]; GBGT1 [PMID 8889805, 9010752, 9399569, 9562625, 10506200, 11784306]; LALBA [PMID 8889805, 9010752, 9399569, 9562625, 11419947, 11784306]; NT5C3A [PMID 8889805, 9010752, 9399569, 9562625, 11784306, 11795870]; SLC35A3 [PMID 1730575, 3093474, 8889805, 9010752, 9399569, 9562625 and 5 more]; SLC35B4 [PMID 1730575, 3093474, 8889805, 9010752, 9399569, 9562625 and 5 more]; SLC35D1 [PMID 8889805, 9010752, 9399569, 9562625, 11322953, 11784306]; SLC35D2 [PMID 1730575, 3093474, 8889805, 9010752, 9399569, 9562625 and 5 more].
SLC35A2 controls transport of the chemical UDP-D-galactose(2-) [PMID 8889805, 9010752, 9399569, 9562625, 11784306]; UDP-N-acetyl-D-galactosamine(2-) [PMID 8889805, 9010752, 9399569, 9562625, 11784306]; uridine 5'-monophosphate(2-) [PMID 8889805, 9010752, 9399569, 9562625, 11784306].